Regulon: T-box(Gly) regulon
Species: Paenibacillus sp. JDR-2
Database: RegPrecise 3
Biological process: Amino acid metabolism
Effector: Gly-tRNA
Regulator family: RF00230
Regulog: T-box(Gly) - Bacillales
Regulator type: RNA regulatory element
Size: 2 genes in 1 operons
Method: comparative genomics reconstruction; positions are relative to the first gene's start codon

Regulated operons:
Operon glyQ-glyS
  Element: TATGGACAGTGATGG... at -281 (score 60.9)
  glyQ (Pjdr2_2239): Glycyl-tRNA synthetase alpha chain (EC 6.1.1.14)
  glyS (Pjdr2_2240): Glycyl-tRNA synthetase beta chain (EC 6.1.1.14)
